Text mining of the figure suggests these Homo sapiens genes: FADD, BCL2, BAX

Caption: Apoptotic signaling pathways with the reported interaction of Rab proteins. The intrinsic (mitochondrial) pathway is initiated by an internal stress and triggers the induction of apoptotic B cell lymphoma protein 2 (BCL-2) proteins. The BCL-2 family consists of pro-apoptotic BCL-2 homologous antagonist killer (BAK), BCL-2 associated X protein (BAX) and anti-apoptotic BCL-2. Mitochondrial membrane potential (ΔΨM) releases apoptotic proteins into the cytosol. Cytochrome c forms an apoptosome with apoptotic protease-activating factor-1 (APAF-1) converting procaspase-9 into caspase 9. In the extrinsic pathway an external stimulus activates cell surface receptors such as apoptosis antigen-1 (APO-1). The activation enables the recruitment of the adapter protein, Fas-associated protein with death domain (FADD) and activates procaspase 8. Both pathways lead to the activation of execution cysteinyl aspartic acid-proteases (caspases) including initiator caspases (2,8,9,10) and executioner caspases (3,6,7). Initiator caspases bind to proteins such as FADD and APAF-1. Executioner caspases activate cytoplasmic endonuclease and proteases and cleave various substrates such as poly (ADP-ribose) polymerase (PARP).
Paper: Rab GTPases: Emerging Oncogenes and Tumor Suppressive Regulators for the Editing of Survival Pathways in Cancer. Priya D. Gopal Krishnan, et al. Cancers (Basel). 2020 Feb;12(2):259. PMC7072214, F4
Pathway figure: Apoptotic signaling pathways with the reported interaction of Rab proteins
